# The Peroxiredoxin Heme-binding Protein, Tpx1 (Tpx1) Family (TC 8.A.147)

Transporter Classification Database family. Class 8: Accessory Factors Involved in Transport; subclass 8.A: Auxiliary transport proteins.

The Peroxiredoxin Heme-binding Protein, Tpx1 (Tpx1) Family Tpx1 is a peroxiredoxin that binds hemin and regulates the heme-iron/siderophore-iron transporter 3, Str3 (TC# 2.A.1.16.9). Tpx1 (Q74887; 192 aas and 0 - 2 possible TMSs), is a high affinity binding partner of Str3 (Normant et al. 2020). Under microaerobic conditions, cells deficient in heme biosynthesis and lacking the heme receptor Shu1 exhibit poor hemin-dependent growth in the absence of Tpx1, a cytoplasmic heme binding protein. Tpx1 exhibits an equilibrium constant value of 0.26 muM for hemin. The association of Tpx1 with hemin protects hemin from degradation by H2O2, and the peroxidase activity of hemin is lowered when it is bound to Tpx1 (Normant et al. 2020).